EC 1.5.1.33, pteridine reductase (SABIO-RK enzyme)
Other names: 5,6,7,8-tetrahydrobiopterin:NADP+ oxidoreductase; PTR1; pteridine reductase 1
Class: Oxidoreductases > Acting on the CH-NH group of donors > With NAD(+) or NADP(+) as acceptor

Reactions measured:
- 2 NADP+ + Tetrahydrobiopterin <-> 2 H+ + 2 NADPH + Biopterin
- H+ + NADPH + 6,7-Dihydrobiopterin <-> NADP+ + Tetrahydrobiopterin
- H+ + NADPH + 7,8-Dihydrobiopterin <-> NADP+ + Tetrahydrobiopterin
- 2 NADP+ + 5,6,7,8-Tetrahydrofolate <-> 2 H+ + 2 NADPH + Folate
- NADP+ + Dihydrofolate <-> H+ + NADPH + Folate
- oNADP+ + Pteridine reductase <-> inactivated Pteridine reductase
- NADPH + Pteridine reductase <-> Enzyme-ligand complex
- NADP+ + Pteridine reductase <-> Enzyme-ligand complex
- NADH + Pteridine reductase <-> Enzyme-ligand complex